Organism: Homo sapiens

Steps in order:

1. Nephrin trans-homophilic interaction
Foot processes are slender, actin rich protrusions of the cytoplasm that are anchored to the glomerular basement membrane. Adjacent foot processes are laterally interconnected by a highly specialized cell-cell junction, the slit diaphragm (SD). Nephrin (NPHS1) is the critical structural component within the slit diaphragm. Nephrin molecules of adjacent foot processes from neighboring podocytes interact with each other in the middle of the slit diaphragm forming a filter with a zipper like structure and with pores just the size of albumin on both sides of the midline density.
Reaction: 2 NPHS1 => NPHS1 dimer
Compartment: plasma membrane
Where:
  NPHS1 dimer = complex of 2 NPHS1
References, PMID: 10541305, 14633607, 10393930, 15545998, 17893108, 12660326
Leads to: step 13, step 2

2. Cis-Heterodimerization of nephrin and KIRREL
Nephrin (NPHS1) forms heterodimers with KIRREL (NEPH1) molecules in a cis-configuration within the slit diaphram (SD). This heterologous protein protein interaction seems to be an important factor in maintaining the normal permeability characteristics of the slit diaphragm by relaying signals from the extracellular side into the podocyte. NPHS1:KIRREL heterodimer formation is highly conserved from C.elegans to human and serves different functions in different species and different tissues.
Reaction: NPHS1 dimer + NEPH1 (KIRREL1) => NPHS1 dimer:KIRREL
Compartment: plasma membrane
Where:
  NPHS1 dimer:KIRREL = complex of NPHS1 dimer, NEPH1 (KIRREL1)
References, PMID: 12865409, 12660326, 17923684, 20233749
Leads to: step 11, step 12, step 3, step 10

3. Nephrin dimer:KIRREL binds FYN
Nephrin (NPHS1) is tyrosine phosphorylated by the Src family tyrosine kinase FYN in developing and injured podocytes. Phosphorylation of three tyrosines (1176, 1193 and 1217) results in the formation of a preferred binding motif (YDXV) for the SH2 domain of the adaptor protein NCK, which links Nephrin to the cytoskeleton. Phosphorylation of NPHS1 tyrosine 1158 results in a binding motif for the p85 regulatory subunit of PI3K.
Reaction: Fyn [cytosol] + NPHS1 dimer:KIRREL [plasma membrane] => NPHS1 dimer:KIRREL:FYN [plasma membrane]
Where:
  NPHS1 dimer:KIRREL:FYN = complex of Fyn, NPHS1 dimer:KIRREL
References, PMID: 12668668
Leads to: step 4

4. Phosphorylation of nephrin by FYN
Nephrin has eight putative phosphorylation sites, which nicely match with substrate sites for the Src kinase family. Nephrin, is tyrosine phosphorylated by the Src family tyrosine kinase, Fyn in developing and injured podocytes. Phosphorylation of three of these tyrosines (1176, 1193 and 1217) results in the formation of a preferred binding motif (YDXV) for the SH2 domain of the adaptor protein NCK, which is one of the bricks linking Nephrin to the cytoskeleton. Phosphorylation of tyrosine 1158 results in a binding motif for the p85 regulatory subunit of PI3K.
Reaction: 4 ATP [cytosol] + NPHS1 dimer:KIRREL:FYN [plasma membrane] => NEPH1:p-Nephrin:Fyn [plasma membrane] + 4 ADP [cytosol]
Catalysed by: NPHS1 dimer:KIRREL:FYN [plasma membrane], protein tyrosine kinase activity (EC 2.7.10.2)
Where:
  NEPH1:p-Nephrin:Fyn = complex of Fyn, NEPH1:p-Nephrin:Nephrin
  NEPH1:p-Nephrin:Nephrin = complex of p-Nephrin:Nephrin, NEPH1 (KIRREL1)
  p-Nephrin:Nephrin = complex of NPHS1, p-Y1158,Y1176,Y1193,Y1217-NPHS1
  p-Y1158,Y1176,Y1193,Y1217-NPHS1: with O4'-phospho-L-tyrosine at 1176, O4'-phospho-L-tyrosine at 1193, O4'-phospho-L-tyrosine at 1217, O4'-phospho-L-tyrosine at 1158
References, PMID: 12846735, 16543952, 15579503, 12668668, 18033240
Leads to: step 7, step 5, step 9

5. Nephrin binds NCK
Nephrin tyrosine phosphorylation regulates podocyte cell morphology via NCK adaptor proteins. NCK via its SH2 domain interacts with the three phosphotyrosines (1176, 1193 and 1217) on nephrin, and through its SH3 domain can recruit several other proteins involved in the regulation of the actin cytoskeleton such as N WASP, WIP, ARP2/3 and PAK to the slit diaphragm. The importance of this mechanism is the maintenance of the filtration barrier. When rapid actin polymerization and cytoskeletal reorganization is needed, for example during development or injury and repair, the level of nephrin phosphorylation increases and leads to recruitment of NCK and its downstream effectors to the cytoplasmic side of the slit diaphragm.
Reaction: NEPH1:p-Nephrin:Fyn [plasma membrane] + NCK1,NCK2 [cytosol] => NEPH1:p-Nephrin:Fyn:NCK [plasma membrane]
Where:
  NCK1,NCK2 = any of NCK1, NCK2
  NEPH1:p-Nephrin:Fyn:NCK = complex of NEPH1:p-Nephrin:Fyn, NCK1,NCK2
References, PMID: 19443634, 16630808, 16525419
Leads to: step 6

6. Nephrin mediated activation of N-WASP
The NCK adaptor protein binds to a proline rich region on WASP and N-WASP through its SH3 domains and has been implicated in the recruitment of WASP/N-WASP to sites of tyrosine phosphorylation. NCK stimulates actin nucleation by N WASP:Arp2/3 complexes. Recruitment of NCK to phosphorylated YDxV sites on nephrin could therefore directly control the cytoskeletal actin architecture of podocytes.
Reaction: NEPH1:p-Nephrin:Fyn:NCK [plasma membrane] + WASL [cytosol] => NEPH1:p-Nephrin:Fyn:NCK:N-WASP [plasma membrane]
Where:
  NEPH1:p-Nephrin:Fyn:NCK:N-WASP = complex of NEPH1:p-Nephrin:Fyn:NCK, WASL
References, PMID: 11340081, 16525419

7. Nephrin binds CD2AP
CD2-associated protein (CD2AP) is an adapter molecule of the immunoglobulin superfamily that was first identified as an SH3-containing protein that binds to the cytoplasmic domain of CD2. In the glomerulus, CD2AP is located in the cytoplasm beneath the slit-diaphragm, where it binds to the cytoplasmic domain of nephrin. CD2AP acts as a linker protein and may be involved in connecting nephrin to the actin cytoskeleton in podocytes, although direct evidence of this is still lacking. Interaction with CD2AP might be important in the steady-state situation. In addition CD2AP can facilitate nephrin-induced PI3K-AKT signaling, a pathway that has been shown to be important for nephrin-mediated actin reorganization in podocytes and protection of podocytes from apoptosis.
Reaction: NEPH1:p-Nephrin:Fyn [plasma membrane] + CD2AP [cytosol] => CD2AP:p-Nephrin:Fyn:NEPH1 [plasma membrane]
Where:
  CD2AP:p-Nephrin:Fyn:NEPH1 = complex of NEPH1:p-Nephrin:Fyn, CD2AP
References, PMID: 10997929
Leads to: step 8

8. p85 associates with both p-Nephrin and CD2AP
The regulatory p85 subunit of PI3K recognizes and binds to both phosphorylated nephrin and its binding partner, CD2AP. By mutation analysis, nephrin Y1158 was shown to be necessary for the interaction. This interaction allows the catalytic subunit p110 to act on phospholipids of the inner leaflet of the cell membrane. This leads to downstream phosphorylation and inactivation of the apoptotic factor Bad via the serine-threonine kinase AKT.
Reaction: PI3K [cytosol] + CD2AP:p-Nephrin:Fyn:NEPH1 [plasma membrane] => PI3K:CD2AP:p-Nephrin:Fyn:NEPH1 [plasma membrane]
Where:
  PI3K = complex of PI3K-catalytic subunit, PI3K-regulatory subunit
  PI3K-catalytic subunit = any of PIK3CA, PIK3CB
  PI3K-regulatory subunit = any of PIK3R1, PIK3R2
  PI3K:CD2AP:p-Nephrin:Fyn:NEPH1 = complex of PI3K, CD2AP:p-Nephrin:Fyn:NEPH1

9. Nephrin interacts with Podocin
NPHS2 encodes podocin, a protein exclusively expressed in podocytes in developing and mature glomeruli. Podocin is a member of the stomatin protein family with a short N terminal domain, a membrane-anchoring region, and a cytosolic C-terminal domain. Podocin accumulates in an oligomeric form in lipid rafts of the slit diaphragm. The C-terminal domain of Podocin binds to the cytoplasmic domain of nephrin thus it may function as a scaffolding protein connecting nephrin with the actin cytoskeleton. Beside nephrin it was shown that podocin also interacts with several other SD proteins, hence forming functional microdomains
Reaction: NEPH1:p-Nephrin:Fyn + Podocin oligomer => Podocin:p-Nephrin:Fyn:NEPH1
Compartment: plasma membrane
Where:
  Podocin:p-Nephrin:Fyn:NEPH1 = complex of NEPH1:p-Nephrin:Fyn, Podocin oligomer
References, PMID: 11733557, 14570703, 11562357

10. Nephrin binds CASK
CASK is a scaffolding protein that participates in maintenance of polarized epithelial cell architecture by linking membrane proteins and signaling molecules to the actin cytoskeleton. CASK is identified as one of the binding partners of nephrin and this interaction likely plays an important role in establishing the structural integrity and functional properties of the glomerular slit diaphragm.
Reaction: CASK [cytosol] + NPHS1 dimer:KIRREL [plasma membrane] => Nephrin dimer:CASK [plasma membrane]
Where:
  Nephrin dimer:CASK = complex of CASK, NPHS1 dimer:KIRREL
References, PMID: 15331416

11. Interaction of IQGAP1 with nephrin
IQGAP1, an effector protein of the small GTPases Rac1 and Cdc42 and a putative regulator of cell-cell adherens junctions, is expressed in podocytes at significant levels, and located in the immediate vicinity of the slit diaphragm. IQGAP1 is identified as one of the interacting partners of nephrin. This interaction takes place strictly and specifically between the C-terminal half of the nephrin intracellular domain and IQGAP1.
IQGAP1 knock-out mouse does not have any obvious nephrotic phenotype, hence IQGAP1 function can either be substituted by other proteins or its role in vivo is much less important than that attributed to it from cell culture experiments.
Reaction: IQGAP1 + NPHS1 dimer:KIRREL => Nephrin dimer:IQGAP1
Compartment: plasma membrane
Where:
  Nephrin dimer:IQGAP1 = complex of IQGAP1, NPHS1 dimer:KIRREL
References, PMID: 15994232, 10611248, 15634346, 15331416

12. Interaction of nephrin with adherens junction-associated proteins
The nephrin-slit diaphragm protein complex contains a group of scaffolding proteins that function to connect junctional membrane proteins to the actin cytoskeleton and signaling cascades. By mass spectrometry four of the proteins identified, alphaII spectrin, betaII spectrin, alpha-actinin, and IQGAP1, represent adherens junction-associated proteins, and two, MAGI-2/S-SCAM and CASK, represent MAGUK family scaffolding proteins that associate with Ig superfamily proteins. The presence of these proteins in slit diaphragms and their association with nephrin suggests that they may form a scaffolding protein complex in the podocyte slit diaphragm and thus contribute to the regulation of ultrafiltration by binding slit membrane proteins and establishing their cytosolic connections.
Reaction: adherens junction-associated proteins [cytosol] + NPHS1 dimer:KIRREL [plasma membrane] => Nephrin dimer:adherins junction-associated proteins [plasma membrane]
Where:
  adherens junction-associated proteins = any of MAGI2, Alpha-actinin, SPTAN1, SPTBN1
  Alpha-actinin = any of ACTN1, ACTN2, ACTN3, ACTN4
  Nephrin dimer:adherins junction-associated proteins = complex of adherens junction-associated proteins, NPHS1 dimer:KIRREL
References, PMID: 15994232

13. Heterodimerization of nephrin and KIRREL2, KIRREL3
NEPH2 and NEPH3 specifically interact with the extracellular domains of nephrin in the slit diaphragm of podocytes and potentially other tissues as well (eg. brain). The functional significance of these interactions is unknown.
Reaction: NPHS1 dimer + NEPH2, NEPH3 => NPHS1 dimer:KIRREL2,KIRREL3
Compartment: plasma membrane
Where:
  NEPH2, NEPH3 = any of KIRREL3, KIRREL2
  NPHS1 dimer:KIRREL2,KIRREL3 = complex of NPHS1 dimer, NEPH2, NEPH3
References, PMID: 15843475, 20233749

Genes (22): ACTN1, ACTN2, ACTN3, ACTN4, CASK, CD2AP, FYN, IQGAP1, KIRREL1, KIRREL2, KIRREL3, MAGI2, NCK1, NCK2, NPHS1, PIK3CA, PIK3CB, PIK3R1, PIK3R2, SPTAN1, SPTBN1, WASL

Name of the pathway: Nephrin family interactions
Reactome R-HSA-373753

Part of: Cell-Cell communication

Nephrin (NPHS1) is a member of the Super-IgG-Molecule family and is most prominently expressed in kidney podocytes. It is a major if not the most important structural component of the slit diaphragm, a modified adherens junction in between these cells. NPHS1 has an extracellular domain that contains eight distal IgG like domains and one proximal fibronectin type III domain, a transmembrane domain and a short intracellular domain. NPHS1 molecules show both homophilic and heterophilic interactions. Among heterophilic interaction partners, slit diaphragm proteins such as Kin of IRRE-like protein 1 (KIRREL, Nephrin-like protein 1, NEPH1), KIRREL3 (NEPH2) and KIRREL2 (NEPH3) were shown to stabilize the slit diaphragm structure. Intracellularly Podocin (NPHS2), CD2 associated protein (CD2AP) and adherins junction associated proteins like IQGAP, MAGI, CASK and spectrins all interact with NPHS1. Hence it seems to play a major role in organizing the molecular structure of the slit diaphragm itself and via its binding partners links it to the actin cytoskeleton. NPHS1 tyrosine phosphorylation by the Src kinase FYN initiates the PI3K-AKT signaling cascade, which seems to promote antiapoptotic signals.
References, PMID: 10541305, 12832477, 17766183, 19649571, 10393930, 15994232, 16571882, 15821412